Pathway figure: Transcriptional control of flavonoid biosynthesis
Paper: Transcriptional control of flavonoid biosynthesis. Shutian Li. Plant Signal Behav. 2014;9:e27522. PMC4091223, F2
Possible Homo sapiens genes, matched automatically to the figure's text: MYBL2

Caption: Figure 2. A schematic model for the fine-tuning of the flavonoid biosynthetic pathway. MYB11, MYB12, and MYB111 redundantly activate the expression of EBGs (A). TCP3 associates with these 3 R2R3-MYBs to stimulate the transcription of EBGs and thereby enhances flavonol production (B). The ternary R2R3-MYB/bHLH/WD40 (MBW) complex activates the expression of LBGs and thus controls the biosynthesis of anthocyanins and PAs (C). MYBL2 and SPL9 behave as negative fine-tuners of anthocyanin biosynthesis and disrupt the formation of the MBW complex via interacting competitively with bHLHs in the case of MYBL2 (D) or with R2R3-MYBs in the case of SPL9 (E). By contrast, TT1 acts as a positive fine-tuner of the PA biosynthesis in the endothelial cells of the testa (F) and TCP3 functions as a positive fine-tuner of both anthocyanin- and PA-specific MBW complexes (G). The 2 positive fine-tuners TT1 and TCP3 organize the formation of the MBW complex by synergistically associating with R2R3-MYBs. The counteracted or enhanced activity of the MBW complex reduces or heightens the biosynthesis of anthocyanins and PAs via influencing the expression of LBGs, respectively. Thin arrows indicate the transcription of LBGs and EBGs controlled by the ternary MBW complex and MYB11, MYB12, or MYB111, respectively. Hammers denote the inhibitory effects of MYBL2 or SPL9 on the transcription of LBGs. Thick arrows represent the heightened expression of EBGs or LBGs.
